Organism: Escherichia coli K-12 MG1655
General function: transcription, DNA-templated
Specific function: Negatively regulates the transcription of the flagellar master operon flhDC by binding to the upstream region of the operon.

Gene Ontology
Function: DNA binding; negative regulation of transcription, DNA-templated; sequence-specific DNA binding transcription factor activity; transcription, DNA-templated

Protein: HTH-type transcriptional regulator HdfR (hdfR, b4480, UniProt P0A8R9)